Reaction: sn-Glycerol 3-phosphate + CDP-1,2-diacylglycerol <-> CMP + Phosphatidylglycerophosphate (SABIO-RK)
Pathways: Glycerophospholipid metabolism; Metabolic pathways
KEGG Reaction: R01801

Escherichia coli: CDP-diacylglycerol---glycerol-3-phosphate 3-phosphatidyltransferase (EC 2.7.8.5), pgsA (P0ABF8). Source: Phosphatidylglycerophosphate synthase from Escherichia coli (PMID 1323047).
  sn-Glycerol 3-phosphate + CDP-1,2-diacylglycerol => CMP + Phosphatidylglycerophosphate; cofactor Mg2+; rate law Sequential ordered Bi Bi; pH 8, 37 °C; concentration(CDP-1,2-diacylglycerol) 0 to 0.0002 M, concentration(sn-Glycerol 3-phosphate) 0 to 0.0005 M, Km(sn-Glycerol 3-phosphate) 0.00032 M, Km(CDP-1,2-diacylglycerol) 4e-05 M, concentration(Mg2+) 0.1 M
Rattus norvegicus: CDP-diacylglycerol---glycerol-3-phosphate 3-phosphatidyltransferase (EC 2.7.8.5). Source: Stimulation of phosphatidylglycerolphosphate phosphatase activity by unsaturated fatty acids in rat heart (PMID 7968268).
  sn-Glycerol 3-phosphate + CDP-1,2-diacylglycerol => CMP + Phosphatidylglycerophosphate; tissue heart; cofactor Mg2+; rate law Michaelis-Menten; 30 °C; concentration(unknown compound) 0.5 to 1 mg/ml, concentration(sn-Glycerol 3-phosphate) 5e-06 to 0.005 M, concentration(CDP-1,2-diacylglycerol) 0.0002 M, concentration(Mg2+) 0.01 M, Km(sn-Glycerol 3-phosphate) 2e-05 M
  sn-Glycerol 3-phosphate + CDP-1,2-diacylglycerol => CMP + Phosphatidylglycerophosphate; tissue heart; cofactor Mg2+; rate law Michaelis-Menten; 30 °C; Km(CDP-1,2-diacylglycerol) 4.6e-05 M, concentration(Mg2+) 0.01 M, concentration(unknown compound) 0.5 to 1 mg/ml, concentration(sn-Glycerol 3-phosphate) 0.0005 M, concentration(CDP-1,2-diacylglycerol) 2.5e-05 to 0.0002 M